Ortholog: S1 RNA-binding domain-containing protein 1
KEGG ortholog K29004
Symbol: SRBD1

[Genes in model organisms]
- Homo sapiens (human): SRBD1
- Drosophila melanogaster (fruit fly): CG31156
